Pathway figure: Schematic representation of TGFB1/p65/MAT2A signaling pathway and inhibitory effect of NPLC0393 on this pathway
Paper: TGF-β1/p65/MAT2A pathway regulates liver fibrogenesis via intracellular SAM. Kuifeng Wang, et al. EBioMedicine. 2019 Apr;42:458-469. PMC6491716, Fig. 6
Text mining of the figure suggests these Homo sapiens genes: MAT2A, PPM1A, COL1A1, TGFB1, FUT1

Caption: Schematic representation of TGF-β1/p65/MAT2A signaling pathway and inhibitory effect of NPLC0393 on this pathway. In HSCs, TGF-β1 induces MAT2A expression via p65 phosphorylation, which results in decrease of SAM concentration and consequential increase of α-SMA and COL1A1 expressions. PP2Cα small molecular activator NPLC0393 downregulates MAT2A by inhibiting phosphorylation of p65, thereby maintaining intracellular SAM concentration.
